KMT2A (myeloid/lymphoid or mixed-lineage leukemia (trithorax homolog, Drosophila))
Signalling relations curated in SPIKE. Organism: Homo sapiens.

- Member of: MLL1/2-COMPASS (complex); MLLs (family)
- Upstream: MEN1 activates (+) the regulation of CDKN2C by KMT2A by transcription regulation, acting on KMT2A [Balogh 2006, PMID 16997566]
- Upstream: MEN1 activates (+) the regulation of CDKN1B by KMT2A by transcription regulation, acting on KMT2A [Balogh 2006, PMID 16997566]
- Downstream: KMT2A activates (+) the regulation of MMP9 by NFkB by transcription regulation, acting on RELB [Robert 2009, PMID 19219072]
- Downstream: KMT2A activates (+) the regulation of HOXC6 by MEN1 by methylation, acting on MEN1. By H3K4 methylation [Hughes 2004, PMID 14992727]
- Downstream: KMT2A activates (+) the regulation of HOXC8 by MEN1 by methylation, acting on MEN1 [Hughes 2004, PMID 14992727]
- Downstream: KMT2A activates (+) H3 by demethylation, acting on H3C7 [Cheng 2010, PMID 20210320]
- Downstream: KMT2A activates (+) the regulation of HOXC9 by MEN1 by methylation, acting on MEN1. By H3K4 methylation [Hughes 2004, PMID 14992727]
- Downstream: KMT2A activates (+) CDKN2C by transcription regulation [Balogh 2006, PMID 16997566]
- Downstream: KMT2A activates (+) CDKN1B by transcription regulation [Balogh 2006, PMID 16997566]
- Downstream: KMT2A activates (+) HOXA7. H3K4 methylation [Guenther 2005, PMID 15941828] [Ansari 2008, PMID 18082152]
- Downstream: KMT2A activates (+) HOXA11. H3K4 methylation
- Downstream: KMT2A activates (+) MEIS1 [Milne 2005, PMID 16199523]
- Downstream: KMT2A activates (+) FOXC2 [Milne 2005, PMID 16199523]
- Downstream: KMT2A activates (+) HOXA10. H3K4 methylation
- Downstream: KMT2A activates (+) HOXA1 [Guenther 2005, PMID 15941828]
- Downstream: KMT2A activates (+) FOXC1 [Milne 2005, PMID 16199523]
- Downstream: KMT2A activates (+) MYC [Sierra 2006, PMID 16510874] [Park 2010, PMID 20677832]
- Downstream: KMT2A activates (+) HOXC8 [Park 2010, PMID 20677832] [Milne 2005, PMID 16199523]
- Downstream: KMT2A activates (+) HOXA9 [Guenther 2005, PMID 15941828] [Park 2010, PMID 20677832]
- Downstream: KMT2A regulates (effect not stated) HOXA9 by transcription regulation [Guenther 2005, PMID 15941828]
- Downstream: KMT2A regulates (effect not stated) HOXA7 by transcription regulation [Guenther 2005, PMID 15941828] [Ansari 2008, PMID 18082152]
- Downstream: KMT2A regulates (effect not stated) HOXA11 by transcription regulation [Guenther 2005, PMID 15941828]
- Downstream: KMT2A regulates (effect not stated) HOXA10 by transcription regulation [Guenther 2005, PMID 15941828]
- Downstream: KMT2A regulates (effect not stated) HOXC8 by transcription regulation [Milne 2005, PMID 16199523]
- Downstream: KMT2A regulates (effect not stated) HOXA13 by transcription regulation [Guenther 2005, PMID 15941828]
- Downstream: KMT2A regulates (effect not stated) MEIS1 by transcription regulation [Milne 2005, PMID 16199523]
- Downstream: KMT2A regulates (effect not stated) HOXA1 by transcription regulation [Guenther 2005, PMID 15941828]
- Downstream: KMT2A regulates (effect not stated) FOXC2 by transcription regulation [Milne 2005, PMID 16199523]
- Downstream: KMT2A regulates (effect not stated) FOXC1 by transcription regulation [Milne 2005, PMID 16199523]
- Interacts with: CREBBP [PMID 11259575]; PPIE (Y2H) [PMID 11313484, 12829790, 17145710]; CBX4 [PMID 12829790]; KAT8 (IP) [PMID 15960975]; KMT2A (IP) [PMID 10656681]; KMT2A (IP) [PMID 10656681]; PSIP1 [PMID 18598942]; CTBP1 [PMID 12829790]; WDR5 [PMID 16878130]; HDAC2 [PMID 12829790]; MEN1 (Y2H) [PMID 15199122, 17145710, 19075677]; HDAC1 [PMID 12829790]; HCFC2 (Y2H) [PMID 15199122, 17145710]; RBBP5 (Y2H) [PMID 16878130, 17145710]; HCFC1 (Y2H) [PMID 15199122, 17145710]; CXXC1 (IP) [PMID 18082152]; BMI1 [PMID 12829790]; ASH2L (Y2H) [PMID 16878130, 17145710]; UTP18 (Y2H) [PMID 17145710]